A compound

Properties:
Formula: C16H31NO6S2
Exact mass: 397.1593
Mol weight: 397.56

Reactions:
3'-Phosphoadenylyl sulfate + this compound <=> Adenosine 3',5'-bisphosphate + 8-Methylthiooctyl glucosinolate (R11888, EC 2.8.2.38)

Pathways:
Glucosinolate biosynthesis (map00966)

Classification:
Glycosides > S-glycosides

Name of this compound: 8-Methylthiooctyl-desulfoglucosinolate
KEGG compound C21746

Cross-references:
PubChem: 350078322
ChEBI: 182620
